Reaction: H(+) [side 1] + ADP [side 1] + L-glutamate [side 1] + phosphate [side 1] = ATP [side 1] + L-glutamate [side 2] + H2O [side 1]
Mass and charge balanced. Transport between compartments.

The same reaction in each source database:
- BiGG: ADP C10H12N5O10P2 [cytosol] + L-Glutamate [cytosol] + H+ [cytosol] + Phosphate [cytosol] = ATP C10H12N5O13P3 [cytosol] + H2O H2O [cytosol] + L-Glutamate [extracellular]
- BiGG: ADP C10H12N5O10P2 [cytosol] + L-Glutamate [cytosol] + H+ [cytosol] + Phosphate [cytosol] = ATP C10H12N5O13P3 [cytosol] + H2O H2O [cytosol] + L-Glutamate [periplasm]
- MetaCyc: ATP [inside] + L-glutamate [outside] + H2O [inside] => ADP [inside] + phosphate [inside] + L-glutamate [inside] + H+ [inside]
- ModelSEED: H2O [inside] + ATP [inside] + L-Glutamate [outside] = ADP [inside] + Phosphate [inside] + L-Glutamate [inside] + H+ [inside]
- VMH: Water [cytosol] + ATP [cytosol] + L-glutamate [extracellular] => h [cytosol] + ADP [cytosol] + hydrogenphosphate [cytosol] + L-glutamate [cytosol]
- VMH: Water [cytosol] + ATP [cytosol] + L-glutamate [periplasm] => h [cytosol] + ADP [cytosol] + hydrogenphosphate [cytosol] + L-glutamate [cytosol]

Names: L-glutamate transport via ABC system; L-glutamate transport via ABC system (periplasm); ATP phosphohydrolase (polar-amino-acid-importing); 3.6.3.21-RXN.ce.metaexp.GLT_GLT; ABC-13-RXN.cp; L-Glutamate-ABC transport; glutamate ABC transporter permease protein; glutamate or arginine ABC transporter substrate binding protein; histidine permease; polar-amino-acid-transporting ATPase; transport of l-glutamate (primary active atp); rll_173; ABC-type polar-amino-acid transporter
EC numbers: 3.6.3.21 (Transferred entry: 7.4.2.1); 7.4.2.1 (ABC-type polar-amino-acid transporter)
Source identifiers: BiGG GLUabc, BiGG GLUabcpp, MetaCyc ABC-13-RXN, ModelSEED rxn05146, ModelSEED rxn08627, ModelSEED rxn11235, VMH GLUabc, VMH GLUabcpp
MetaNetX MNXR100299
